IQSEC1: innate immunity interactions
Curated in InnateDB. Organism: Homo sapiens.

Complex of 13 interactors (physical association). anti tag coimmunoprecipitation, epithelial cell, embryonic kidney cell line, PMID 21903422
Complex of 15 interactors (physical association). anti tag coimmunoprecipitation, epithelial cell, embryonic kidney cell line, PMID 21903422
Complex of 17 interactors (physical association). anti tag coimmunoprecipitation, epithelial cell, embryonic kidney cell line, PMID 21903422